Galt (MGI:MGI:95638)
Organism: Mus musculus
Type: Gene Ontology causal activity model

Annotated activities:
- Galt has UDP-glucose:hexose-1-phosphate uridylyltransferase activity; occurs in heart [direct assay: PMID 14741191]
- Galt has UDP-glucose:hexose-1-phosphate uridylyltransferase activity; occurs in liver [direct assay: PMID 14741191]
- Galt has UDP-glucose:hexose-1-phosphate uridylyltransferase activity [direct assay: PMID 7323947]
- Galt acts causally upstream of or within beta-D-galactose catabolic process via UDP-galactose, Leloir pathway (occurs in heart) [curator inference: PMID 14741191]
- Galt acts causally upstream of or within glycolytic process (occurs in liver) [curator inference: PMID 14741191]
- Galt acts causally upstream of or within beta-D-galactose catabolic process via UDP-galactose, Leloir pathway (occurs in liver) [curator inference: PMID 14741191]
- Galt acts causally upstream of or within galactose metabolic process [mutant phenotype: PMID 14741191]
- Galt acts causally upstream of or within glycolytic process [mutant phenotype: PMID 11286504]
- Galt acts causally upstream of or within beta-D-galactose catabolic process via UDP-galactose, Leloir pathway [curator inference: PMID 11286504]
- Galt acts causally upstream of or within glycolytic process (occurs in heart) [curator inference: PMID 14741191]